Alterations in erythrocyte glutathione (GSH) metabolism in SCD
Erythrocyte glutamine depletion, altered redox environment, and pulmonary hypertension in sickle cell disease. Claudia R. Morris, et al. Blood. 2008 Jan 1;111(1):402-410. PMC2200820, F3

Alterations in erythrocyte glutathione (GSH) metabolism in SCD. Normal GSH metabolism: GSH is a potent antioxidant responsible for maintaining cellular redox balance. GSH is synthesized from the amino acids glutamate, cysteine (the rate-limiting substrate), and glycine. Metabolism is catalyzed sequentially by 2 cytosolic enzymes, γ-glutamylcysteine synthetase (γ-GSC) and glutathione synthetase (GS). This pathway occurs in virtually all cells, including erythrocytes, although hepatocytes are the major producer and exporter of GSH. Glutamate and cysteine are catalyzed by γ-GSC to γ-glutamyl-cysteine, which is metabolized to GSH through the actions of GS. GSH is directly oxidized to GSSG during scavenging of free radicals. It is also enzymatically oxidized by glutathione peroxidase (GPx) during the reduction of hydrogen peroxide and other peroxides. GSSG is then reduced and recycled back to GSH by the NADPH-dependent glutathione reductase (GR). During NADH and NADPH biosynthesis, glutamine is converted to glutamate. Although this is a process independent of GSH synthesis, the byproduct of this reaction is used as a substrate for GSH synthesis, while providing the essential co-enzyme for the recycling of GSH from GSSG by NADPH-dependent glutathione reductase.,, Alterations in GSH metabolism in SCD: Arrows indicate increased substrate and decreased GSH concentrations within the erythrocyte of patients with SCD. Despite more than adequate substrate, including cysteine, the rate-limiting amino acid for GSH production, GSH levels are very low in sickle erythrocytes. Further aberrations in GSH metabolism occur in patients with PH. Most notable is the erythrocyte glutamine depletion that occurs in patients with PH, compared with healthy volunteers and SCD patients without PH, while glutamate levels (significantly higher in SCD patients without PH compared with controls) begin to trend down in SCD patients with PH. Erythrocyte glutamine concentration and the glutamine:glutamate ratio inversely correlate with Doppler echocardiography tricuspid regurgitant jet velocity, a clinical marker of early mortality in SCD.
